Pathway: 3-deoxy-D-manno-octulosonate biosynthesis
Organism: Shewanella loihica (strain ATCC BAA-1088 / PV-4)

Class: Carbohydrate biosynthesis

Sub-pathway: 3-deoxy-D-manno-octulosonate from D-ribulose 5-phosphate
Step 2 of 3: 2-dehydro-3-deoxyphosphooctonate aldolase, gene kdsA (Shew_2904), UniProt A3QH22, EC 2.5.1.55
  D-arabinose 5-phosphate + phosphoenolpyruvate + H2O = 3-deoxy-alpha-D-manno-2-octulosonate-8-phosphate + phosphate [RHEA:14053]
  Location: Cytoplasm
  Evidence for the pathway: by sequence model
